# CENPF
Organism: Homo sapiens
Identifier: P49454
Protein name: Centromere protein F

Regulation collected from pathway and interaction resources:
1. FOXM1 (Forkhead box protein M1) activates CENPF [SPIKE, Wang; PMID 15654331, 15689977]
2. ATM (Serine-protein kinase ATM) acts on CENPF [SPIKE; PMID 17525332]
3. ATR (Serine/threonine-protein kinase ATR) acts on CENPF [SPIKE; PMID 18077418]
4. Signalling regulators without a cited paper, each acts on CENPF: CDK2 [HPRD, PhosphoSite, iPTMnet, phosphoELM]
5. AR (Androgen receptor) regulates transcription of CENPF [HTRIdb; PMID 20610535]
6. FOXP3 (Forkhead box protein P3) regulates transcription of CENPF [HTRIdb; PMID 20554955]
7. Transcription factors without a cited paper, each regulates transcription of CENPF: FOXM1 [ARACNe-GTEx, ReMap, TFe, DoRothEA confidence A]
8. hsa-miR-148a* targets the mRNA of CENPF [miRTarBase; PMID 27292025]
9. hsa-miR-373-3p targets the mRNA of CENPF [miRecords; PMID 15685193]
10. Phosphorylation at Thr154 by CDK2 [HPRD, PhosphoSite]
11. Phosphorylation at Ser156 by CDK2 [HPRD, PhosphoSite, phosphoELM]
12. Binding partners, no direction known: NDEL1 [HINT, IntAct, Lit-BM-17, SPIKE; PMID 17600710, 17043677, 31413325, 17145710]; NUP133 [HPRD, Lit-BM-17, SPIKE; PMID 17363900]

Intercellular roles and location: intracellular